Organism: Mus musculus
Source: PhosphoSitePlus regulatory sites

Modified sites with a known effect (1):
- Y326 phosphorylation: RAEPKSIyEYQPGKS | process: cell motility, altered | note: mutation of this site inhibits cell spreading | PMID 19891780

Protein: Sorbs1 (sorbin and SH3 domain containing 1)
Protein type: Cell adhesion; Cytoskeletal; Motility/polarity/chemotaxis
UniProt: Q62417-5
